MNXR205016: reaction in the MetaNetX namespace

Reaction: beta-D-mannose 6-phosphate + ADP = D-mannose + H(+) + ATP
Mass and charge balanced.
Compounds:
- beta-D-mannose 6-phosphate (MNXM1103551; chebi:49728), C6H13O9P, charge 0, SMILES O=P(O)(O)OC[C@H]1O[C@@H](O)[C@@H](O)[C@@H](O)[C@@H]1O
- ADP (MNXM40333; chebi:456216), C10H12N5O10P2, charge -3, SMILES NC1=NC=NC2=C1N=CN2[C@@H]1O[C@H](COP(=O)([O-])OP(=O)([O-])[O-])[C@@H](O)[C@H]1O
- D-mannose (MNXM1364107; chebi:4208), C6H12O6, charge 0, SMILES OC[C@H]1OC(O)[C@@H](O)[C@@H](O)[C@@H]1O
- H(+) (MNXM1; mnx:PROTON), H, charge 1, SMILES [H+]
- ATP (MNXM3; chebi:30616), C10H12N5O13P3, charge -4, SMILES NC1=NC=NC2=C1N=CN2[C@@H]1O[C@H](COP(=O)([O-])OP(=O)([O-])OP(=O)([O-])[O-])[C@@H](O)[C@H]1O

The same reaction in each source database:
- VMH HEX4: ATP + D-Mannose => h + ADP + D-Mannose 6-phosphate
